RFC5
Organism: Homo sapiens
Identifier: P40937
Protein name: Replication factor C subunit 5

Regulation collected from pathway and interaction resources:
- E2F4 (Transcription factor E2F4) activates RFC5 [ACSN, SPIKE; PMID 16135806, 18319725]
- Signalling regulators without a cited paper, each activates RFC5: MCM7, POLD1, POLD2, POLD3, POLD4, POLE, POLE2, STK40 [Wang]
- Signalling regulators without a cited paper, each acts on RFC5: TRIM24 [PhosphoPoint]
- Signalling regulators without a cited paper, each inhibits RFC5: YWHAZ [Wang]
- Binding partners, no direction known: COPS6 [HPRD, SPIKE; PMID 16169070]; EEF1A1 [HPRD, SPIKE; PMID 16169070]; LRIF1 [HPRD, SPIKE; PMID 16169070]; MED31 [HPRD, SPIKE; PMID 16169070]; NAB2 [HuRI, IntAct; PMID 25416956, 29892012, 31515488, 32296183]; PCNA [HINT, HPRD, SPIKE; PMID 10051561, 12171929, 38669181, 8999859, 9228079, 16189514]; RAD1 [HINT, Wang; PMID 35819203]; RAD17 [HINT, SPIKE, Wang; PMID 14605214, 14624239, 33961781, 35271311, 35819203, 16189514]; RFC1 [HINT, SPIKE, Wang; PMID 33961781, 9488738, 17145710]; RFC2 [HINT, HPRD, SPIKE, Wang; PMID 33961781, 35819203, 38669181, 9488738, 8692848, 9228079, 17145710]; RFC3 [HINT, Wang; PMID 33961781, 35819203, 38669181]; RFC4 [HINT, HPRD, HuRI, IntAct, SPIKE, Wang; PMID 33961781, 35819203, 38669181, 9092549, 9488738, 8692848, 9228079, 16189514, 25416956, 29892012, 30021884, 31515488, 32296183]; TRIM38 [HuRI, IntAct; PMID 25416956, 29892012, 31515488, 32296183]; UNC119 [HPRD, SPIKE; PMID 16169070]; XIAP [HuRI, InnateDB, IntAct; PMID 25416956, 29892012, 31515488, 32296183]

Intercellular roles and location: intracellular